Text mining of the figure suggests these Homo sapiens genes: AHR, FNDC4, ADH1B, MLXIPL, FGF21, SCN2A, PKHD1, NEGR1, BDNF, RARB, TMEM107, PLCL1, FTO, ADRA2C, NRXN3, FKBP8, PPP3R1, BRINP1, CHST10, CYP2A6, HTR4, LRRN2

Caption: Sodium and potassium loci in behavior, thermoregulation, and weight loss networks. Knowledge-based disease and functional networks connecs urinary trait loci. Analysis and illustration is done using ingenuity pathway analysis software. a Analysis using all loci b Analysis using loci that remained genome-wide significant after exclusion of participants with known kidney disorders or those using medication
Paper: GWAS for urinary sodium and potassium excretion highlights pathways shared with cardiovascular traits. Raha Pazoki, et al. Nat Commun. 2019;10:3653. PMC6692500, F5
Pathway figure: Sodium and potassium loci in behavior, thermoregulation, and weight loss networks
